Mllt11 (MGI:MGI:1929671)
GO-CAM causal activity model. Organism: Mus musculus.

Annotated activities:
- Mllt11 has no recorded molecular function [no data found: GO_REF:0000015]
Other statements:
- Mllt11 (located in cytoplasm (part of neuron)) [direct assay: PMID 24839873]